7-cyano-7-deazaguanine biosynthesis in Clostridium beijerinckii (strain ATCC 51743 / NCIMB 8052) (Clostridium acetobutylicum)

Class: Purine metabolism

Member: 7-cyano-7-deazaguanine synthase, gene queC (Cbei_2541), UniProt A6LWG7, EC 6.3.4.20
  7-carboxy-7-carbaguanine + NH4(+) + 2 ATP => 7-cyano-7-carbaguanine + 2 AMP + 2 diphosphate + 2 H(+) [RHEA:27982]
  7-carboxy-7-carbaguanine + ATP + H(+) => 7-carboxyadenylyl-7-carbaguanine + diphosphate [RHEA:85175]
  7-carboxyadenylyl-7-carbaguanine + NH4(+) => 7-amido-7-carbaguanine + AMP + 2 H(+) [RHEA:85179]
  7-amido-7-carbaguanine + ATP => 7-iminomethyladenylyl-7-carbaguanine + diphosphate [RHEA:85183]
  7-iminomethyladenylyl-7-carbaguanine => 7-cyano-7-carbaguanine + AMP + H(+) [RHEA:85187]
  Cofactors: Zn(2+)
  Function: Catalyzes the ATP-dependent conversion of 7-carboxy-7-deazaguanine (CDG) to 7-cyano-7-deazaguanine (preQ(0)).
  Evidence for the pathway: by sequence model
